Rgcc (MGI:MGI:1913464)
GO-CAM causal activity model. Organism: Mus musculus.

Annotated activities:
- Rgcc acts causally upstream of or within G1/S transition of mitotic cell cycle [sequence orthology: PMID 11687586]
- Rgcc has protein binding; input Cdk1 [physical interaction: PMID 11687586]
- Rgcc has protein kinase activator activity [sequence orthology: PMID 11687586]
Other statements:
- Rgcc (located in cytoplasm) [sequence orthology: PMID 11687586]
- Rgcc (located in nucleus) [sequence orthology: PMID 11687586]